# ADAM10
Organism: Homo sapiens
Protein name: Disintegrin and metalloproteinase domain-containing protein 10

Ligands in cell-cell communication lists:
EPHA3 (Ephrin type-A receptor 3): listed by Baccin 2019 (via LIANA), Cellinker (via LIANA); most lists have ligand and receptor the other way round
TSPAN3 (Tetraspanin-3): listed by Cellinker (via LIANA), NicheNet v2
AXL (Tyrosine-protein kinase receptor UFO): listed by Cellinker (via LIANA); most lists have ligand and receptor the other way round
EFNA5 (Ephrin-A5): listed by ConnectomeDB2025; PMID 16239146, 23108669
TSPAN33 (Tetraspanin-33): listed by NicheNet v2